L-proline biosynthesis in Corynebacterium jeikeium (strain K411)

Class: Amino-acid biosynthesis

Sub-pathway: L-glutamate 5-semialdehyde from L-glutamate
Step 1 of 2: Glutamate 5-kinase, gene proB (jk0563), UniProt Q4JWT5, EC 2.7.2.11
  L-glutamate + ATP = L-glutamyl 5-phosphate + ADP [RHEA:14877]
  Location: Cytoplasm
  Function: Catalyzes the transfer of a phosphate group to glutamate to form L-glutamate 5-phosphate.
  Evidence for the pathway: by sequence model
Step 2 of 2: Gamma-glutamyl phosphate reductase, gene proA (jk0565), UniProt Q4JWT3, EC 1.2.1.41
  L-glutamate 5-semialdehyde + phosphate + NADP(+) = L-glutamyl 5-phosphate + NADPH + H(+) [RHEA:19541]
  Location: Cytoplasm
  Function: Catalyzes the NADPH-dependent reduction of L-glutamate 5-phosphate into L-glutamate 5-semialdehyde and phosphate. The product spontaneously undergoes cyclization to form 1-pyrroline-5-carboxylate.
  Evidence for the pathway: by sequence model
